Compound: Myxalamid S
KEGG compound C12157

Properties:
* Formula: C25H41NO4
* Exact mass: 419.3036
* Mol weight: 419.60
* Sequence: 0 Isd  1 Mtk  2 Mtd  3 Mtd  4 Mak  5 Mad  6 Mad  7 Mtn  8 Ala
* Type: PKNRP
* Organism: Stigmatella aurantiaca
* Gene: 0-1 mxaF [UP:Q93TW6]; 2 mxaE [UP:Q93TW7]; 3 mxaD [UP:Q93TW8]; 4-6 mxaC [UP:Q93TW9]; 7 mxaB1 [UP:Q93TX0] mxaB2 [UP:Q93TX1]; 8 mxaA [UP:Q93TX2]

Pathways:
* Type I polyketide structures (map01052)

Classification:
* Lipids > PK  Polyketides > PK14 Non-ribosomal peptide/polyketide hybrids

Cross-references:
* PubChem: 14304
* NIKKAJI: J2.781.169H
